Reactions recorded in ECMDB (Escherichia coli K-12 MG1655)

2 Thiol-containing reductant + ROOH <=> Oxidized thiol-containing reductant + Water + ROH
S-Adenosylmethionine + Protein glutamate <=> S-Adenosylhomocysteine + Protein glutamate methyl ester
3-Oxo-5,6-dehydrosuberyl-CoA + Coenzyme A <=> 5-Carboxy-2-pentenoyl-CoA + Acetyl-CoA
Adenosine triphosphate + Thymidine <=> ADP + 5-Thymidylic acid + Hydrogen ion (R01567; PMID 22102590, 21988831)
gamma-Aminobutyric acid + alpha-Ketoglutarate <=> L-Glutamate + Succinic acid semialdehyde
D-Ribose-5-phosphate <=> D-Ribulose 5-phosphate
dUMP + 5,10-Methylene-THF <=> Dihydrofolic acid + 5-Thymidylic acid
Glycerophosphocholine + Water => Choline + Glycerol 3-phosphate + Hydrogen ion
Dihydrofolic acid + Hydrogen ion + NADPH <=> NADP + Tetrahydrofolic acid
Adenosine triphosphate + Hydrogen ion + Pantetheine 4'-phosphate <=> Dephospho-CoA + Pyrophosphate
C15815 + L-Tyrosine + 2-iminoacetate <=> 4-Methyl-5-(2-phosphoethyl)-thiazole
2 S-Adenosylmethionine + Coproporphyrin III <=> 2 Carbon dioxide + 2 5'-Deoxyadenosine + 2 L-Methionine + Protoporphyrinogen IX
Guanosine triphosphate + Water => Guanosine monophosphate + Hydrogen ion + Pyrophosphate
L-Aspartic acid + Carbamoylphosphate <=> Ureidosuccinic acid + Hydrogen ion + Phosphate
1-(2-Carboxyphenylamino)-1'-deoxy-D-ribulose 5'-phosphate + Hydrogen ion <=> Indoleglycerol phosphate + Carbon dioxide + Water (R03508; PMID 21988831)
8-Amino-7-oxononanoate + S-Adenosylmethionine <=> S-Adenosyl-4-methylthio-2-oxobutanoate + 7,8-Diaminononanoate
2 Hydrogen ion + 5,10-Methylene-THF + NADH => 5-Methyltetrahydrofolic acid + NAD
Cytosine + Water <=> Uracil + Ammonia
Dethiobiotin + Sulfur donor + 2 S-Adenosylmethionine + 2 e- + 2 Hydrogen ion <=> Biotin + 2 L-Methionine + 2 5'-Deoxyadenosine
Adenosine triphosphate + Carbon dioxide + 7,8-Diaminononanoate <=> ADP + Dethiobiotin + 3 Hydrogen ion + Phosphate
D-Erythrose 4-phosphate + Xylulose 5-phosphate <=> Fructose 6-phosphate + D-Glyceraldehyde 3-phosphate
Adenosine triphosphate + 3-Phospho-D-glycerate <=> ADP + Glyceric acid 1,3-biphosphate + 3-phospho-D-glyceroyl phosphate
7,8-Dihydroneopterin <=> 6-Hydroxymethyl dihydropterin + Glycolaldehyde
Thiosulfate + Cyanide <=> Sulfite + Thiocyanate
O-Phospho-4-hydroxy-L-threonine + NAD <=> 2-Amino-3-oxo-4-phosphonooxybutyrate + NADH + Hydrogen ion
N-(5-Phospho-D-ribosyl)anthranilate => 1-(2-Carboxyphenylamino)-1'-deoxy-D-ribulose 5'-phosphate (R03509; PMID 21988831)
Chorismate + L-Glutamine <=> 2-Aminobenzoic acid + L-Glutamate + Hydrogen ion + Pyruvic acid
Chorismate + L-Glutamine <=> 2-Aminobenzoic acid + L-Glutamate + Hydrogen ion + Pyruvic acid
S-Adenosylmethionine + Hydrogen ion <=> S-Adenosylmethioninamine + Carbon dioxide
Glutathione disulfide + Hydrogen ion + NADPH <=> 2 Glutathione + NADP
alpha-D-Ribose 1-methylphosphonate 5-triphosphate + Water <=> alpha-D-Ribose 1-methylphosphonate 5-phosphate + Pyrophosphate
alpha-D-Ribose 1-methylphosphonate 5-phosphate <=> alpha-D-Ribose 1,2-cyclic phosphate 5-phosphate + Methane
Adenosine triphosphate + RNA <=> Pyrophosphate
L-Arginine + Hydrogen ion <=> Agmatine + Carbon dioxide
L-Aspartic acid + Oxygen <=> Hydrogen ion + Hydrogen peroxide + Iminoaspartic acid
L-D-1-Pyrroline-5-carboxylic acid + 2 Water + NAD => L-Glutamate + Hydrogen ion + NADH
2-Aminobenzoic acid + Phosphoribosyl pyrophosphate => Pyrophosphate + N-(5-Phospho-D-ribosyl)anthranilate (R01073; PMID 22102590, 21988831)
Methylcitric acid + (2S,3S)-2-hydroxybutane-1,2,3-tricarboxylate <=> Cis-2-Methylaconitate + Water
Methylisocitric acid <=> Pyruvic acid + Succinic acid
Acetic acid + Adenosine triphosphate <=> Acetylphosphate + ADP
Acetic acid + Adenosine triphosphate + Coenzyme A <=> Acetyl-CoA + Adenosine monophosphate + Pyrophosphate
L-Arginine + Succinyl-CoA <=> Coenzyme A + Hydrogen ion + N2-Succinyl-L-arginine
N2-Succinyl-L-arginine + 2 Water <=> N2-Succinyl-L-ornithine + Carbon dioxide + 2 Ammonia
L-Allothreonine => Acetaldehyde + Glycine
Adenosine triphosphate + L-Alanine + tRNA(Ala) <=> Adenosine monophosphate + Pyrophosphate + L-Alanyl-tRNA
2 S-Adenosylmethionine + Reduced acceptor <=> S-Adenosylhomocysteine + 2 L-Methionine + 5'-Deoxyadenosine
D-Lactic acid + NAD <=> Hydrogen ion + NADH + Pyruvic acid
Adenosine triphosphate + Cob(I)alamin + Hydrogen ion <=> Adenosylcobalamin + Triphosphate (R01492; PMID 21988831)
Adenosine triphosphate + Guanosine triphosphate <=> Adenosine monophosphate + Guanosine 3'-diphosphate 5'-triphosphate + Hydrogen ion
N10-Formyl-THF + Glycineamideribotide <=> 5'-Phosphoribosyl-N-formylglycineamide + Hydrogen ion + Tetrahydrofolic acid
Adenosine triphosphate + L-Proline + tRNA(Pro) <=> Adenosine monophosphate + Pyrophosphate + L-Prolyl-tRNA(Pro)
Dihydroxyacetone phosphate + Iminoaspartic acid <=> 2 Water + Phosphate + Quinolinic acid
L-Aspartate-semialdehyde + Pyruvic acid => 2,3-Dihydrodipicolinic acid + Hydrogen ion + 2 Water
5-Amino-1-(5-phospho-D-ribosyl)imidazole-4-carboxylate + L-Aspartic acid + Adenosine triphosphate <=> SAICAR + ADP + Hydrogen ion + Phosphate
Oxygen + Pyridoxine 5'-phosphate => Hydrogen peroxide + Pyridoxal 5'-phosphate
Adenosine triphosphate + Glyceric acid <=> ADP + 3-Phospho-D-glycerate
D-Lactic acid <=> Pyruvaldehyde + Water
dADP + Thioredoxin disulfide + Water <=> Thioredoxin + ADP
Adenosine triphosphate + Cobinamide + Hydrogen ion <=> Adenosyl cobinamide + Triphosphate (R07268; PMID 22102590, 21988831)
Nitrite + Acceptor + Water <=> Nitrate + Reduced acceptor